Dicarboxylic Acids
Homo sapiens, Comparative Toxicogenomics Database, MeSH D003998

Interactions in context:
- FGFR3 protein affects the metabolism of and affects the abundance of Dicarboxylic Acids (PMID 11879084)

Effects on cell and tissue processes:
- [Zoledronic Acid affects regulation of cellular metabolic process] which results in decreased abundance of Dicarboxylic Acids, in Kidney Tubules, Proximal, Epithelial Cells, Cell Line (PMID 28871336)
